Organism: Mus musculus
Source: PhosphoSitePlus regulatory sites

Modified sites with a known effect (3):
- T193 phosphorylation: NMMDILTtPSMSKPK | domain Pkinase | function: intracellular localization | note: export to the cytoplasm | PMID 24101512
- T206 phosphorylation: PKQDYSRtPGQVLSL | function: intracellular localization | note: export to the cytoplasm | PMID 24101512
- T297 phosphorylation: QCRKRLGtSSTSSQS | function: activity, induced | process: cell cycle regulation; signaling pathway regulation | note: inhibits pronuclei onset (PN onset) | PMID 30293837

Protein: Mastl (microtubule associated serine/threonine kinase-like)
Protein type: EC 2.7.11.1; KINASE; Kinase, protein; Protein kinase, AGC; Protein kinase, Ser/Thr (non-receptor)
UniProt: Q8C0P0
